Data on one enzyme class from the literature (BRENDA) (part 4 of 5)
Reaction: (S)-malate = fumarate + H2O
Natural substrates and products in Plasmodium falciparum: (S)-malate <=> fumarate + H2O [Jayaraman 2018]; fumarate + H2O <=> (S)-malate [Jayaraman 2018]
Substrates and products in Plasmodium falciparum: mesaconate + H2O -> (S)-citramalate [Jayaraman 2018]; no activity with DL-mercaptosuccinic acid [Jayaraman 2018]
Cofactors in Plasmodium falciparum: [4Fe-4S]-center [Jayaraman 2018]
Inhibitors (-) in Plasmodium falciparum: DL-mercaptosuccinic acid (potent competitive nanomolar inhibitor) [Jayaraman 2018]; meso-tartrate (competitive inhibitor) [Jayaraman 2018]; not inhibited by dimellitic acid [Jayaraman 2018]
Ki in Plasmodium falciparum: 0.000321 mM for DL-mercaptosuccinic acid (with (S)-malate as substrate, pH and temperature not specified in the publication) [Jayaraman 2018]; 0.000548 mM for DL-mercaptosuccinic acid (with fumarate as substrate, pH and temperature not specified in the publication) [Jayaraman 2018]
KM in Plasmodium falciparum: 1.2 mM for (S)-malate (at pH 7.4 and 37°C) [Jayaraman 2018]; 2.6 mM for fumarate (at pH 7.4 and 37°C) [Jayaraman 2018]; 3.2 mM for mesaconate (at pH 7.4 and 37°C) [Jayaraman 2018]
kcat in Plasmodium falciparum: 60 s-1 for mesaconate (at pH 7.4 and 37°C) [Jayaraman 2018]; 159 s-1 for (S)-malate (at pH 7.4 and 37°C) [Jayaraman 2018]; 182 s-1 for fumarate (at pH 7.4 and 37°C) [Jayaraman 2018]
Localisation in Plasmodium falciparum: mitochondrion [Jayaraman 2018]
Subunits in Plasmodium falciparum: x * 70000, SDS-PAGE [Jayaraman 2018]
Cloning in Plasmodium falciparum: expressed in Escherichia coli BL21(DE3) cells [Jayaraman 2018]
Purification in Plasmodium falciparum: Ni-NTA column chromatography [Jayaraman 2018]
kcat/KM Value [1/(mM*s)] in Plasmodium falciparum: 19 (at pH 7.4 and 37°C) [Jayaraman 2018]; 70 (at pH 7.4 and 37°C) [Jayaraman 2018]; 130 (at pH 7.4 and 37°C) [Jayaraman 2018]
Substrates and products in Escherichia coli K-12: (2S,3S)-tartrate -> oxaloacetate + H2O [Kronen 2015b]; (S)-citramalate <=> mesaconate + H2O [Kronen 2015b]; (S)-malate <=> fumarate + H2O [Kronen 2015b]; fumarate + H2O <=> (S)-malate (heterologously produced FumD is a promiscuous mesaconase/fumarase with a 2- to 3-fold preference for mesaconate over fumarate) [Kronen 2015b]; mesaconate + H2O <=> (S)-citramalate (heterologously produced FumD is a promiscuous mesaconase/fumarase with a 2- to 3-fold preference for mesaconate over fumarate) [Kronen 2015b]
KM in Escherichia coli K-12: 0.1 mM for mesaconate (pH 6.9, 37°C) [Kronen 2015b]; 0.21 mM for fumarate (pH 6.9, 37°C) [Kronen 2015b]; 0.78 mM for (S)-malate (pH 6.9, 37°C) [Kronen 2015b]; 0.8 mM for (2S,3S)-tartrate (pH 6.9, 37°C) [Kronen 2015b]; 1.04 mM for (S)-citramalate (pH 6.9, 37°C) [Kronen 2015b]
kcat/KM in Escherichia coli K-12: 2.13 mM-1 s-1 for (2S,3S)-tartrate (pH 6.9, 37°C) [Kronen 2015b]; 38 mM-1 s-1 for (S)-citramalate (pH 6.9, 37°C) [Kronen 2015b]; 370 mM-1 s-1 for (S)-malate (pH 6.9, 37°C) [Kronen 2015b]; 580 mM-1 s-1 for mesaconate (pH 6.9, 37°C) [Kronen 2015b]; 3120 mM-1 s-1 for fumarate (pH 6.9, 37°C) [Kronen 2015b]
Function in Escherichia coli K-12: metabolism (the enzyme participates in the methylaspartate pathway of glutamate fermentation as well as in the metabolism of various C5-dicarboxylic acids such as mesaconate or L-threo-beta-methylmalate. fumD is clustered with the key genes for two enzymes of the methylaspartate pathway of glutamate fermentation, glutamate mutase and methylaspartate ammonia lyase, converting glutamate to mesaconate) [Kronen 2015b]
Molecular weight in Escherichia coli K-12: 60000 Da (SDS-PAGE) [Kronen 2015b]; 60105 Da (calculated from sequence) [Kronen 2015b]
pH optimum in Escherichia coli K-12: 6.9 (assay at) [Kronen 2015b]
Temperature optimum in Escherichia coli K-12: 0.09437 °C (assay at) [Kronen 2015b]
Cloning in Escherichia coli K-12: expression in Escherichia coli lysY [Kronen 2015b]
Metals and ions in uncultured marine microorganism: Mg2+ (required, stimulates 10% at 5 mM) [Jiang 2010]; class II fumarase activity is frequently influenced by divalent metal ions and non-ionic surfactants. No effect by Ca2+ [Jiang 2010]
Inhibitors (-) in uncultured marine microorganism: CuCl2 (inhibits 37% at 5 mM) [Jiang 2010]; EDTA (inhibits 20% at 2.5 mM) [Jiang 2010]; FeCl2 (inhibits 37% at 5 mM) [Jiang 2010]; FeCl3 (inhibits 47.3% at 5 mM) [Jiang 2010]; NH4Cl (inhibits 23% at 5 mM) [Jiang 2010]; SDS [Jiang 2010]; ZnCl2 (inhibits 55% at 5 mM) [Jiang 2010]
Specific activity in uncultured marine microorganism: 726 µmol/min/mg (purified recombinant FumF, pH 8.5, 55°C, substrate fumarate) [Jiang 2010]
Function in uncultured marine microorganism: metabolism (fumarase catalyzes the reversible hydration of fumarate to L-malate and is a key enzyme in the tricarboxylic acid cycle and in amino acid metabolism) [Jiang 2010]
pH optimum in uncultured marine microorganism: 8.5 [Jiang 2010]
pH range in uncultured marine microorganism: 6.5-9.5 (pH optimum at pH 8.5, the activity is dramatically suppressed below pH 7.0 and above pH 9.0) [Jiang 2010]
Temperature optimum in uncultured marine microorganism: 55 °C [Jiang 2010]
Temperature range in uncultured marine microorganism: 25-65 °C (70% of maximum activity below 40°C, and over 70% of maximum activity between 40-60°C, maximal activity at approximately 55°C) [Jiang 2010]
Thermal stability in uncultured marine microorganism: 15-70 °C (30 min, pH 8.5, activity of FumF is stable with increasing temperature below 58°C in the absence of any stabilizer. When the temperature is higher than 60°C, FumF protein loses almost 50% of its activity) [Jiang 2010]
Cloning in uncultured marine microorganism: gene fumF, cloned from a plasmid metagenomic library, DNA and amino acid sequence determination and analysis, sequence comparison, and phylogenetic analysis [Jiang 2010]
Application in uncultured marine microorganism: synthesis (fumarase is used for the industrial production of L-malate from the substrate fumarate) [Jiang 2010]
Substrates and products in Streptomyces lividans: fumarate + H2O -> L-malate [Su 2014]
Activators (+) in Streptomyces lividans: phosphate [Su 2014]
KM in Streptomyces lividans: 6.7 mM for L-malate (pH 6.5, 40°C) [Su 2014]; 15 mM for L-malate (pH 7.3, 40°C) [Su 2014]; 57 mM for L-malate (pH 8, 40°C) [Su 2014]
kcat in Streptomyces lividans: 65 s-1 for L-malate (pH 6.5, 40°C) [Su 2014]; 267 s-1 for L-malate (pH 7.3, 40°C) [Su 2014]; 620 s-1 for L-malate (pH 8, 40°C) [Su 2014]
kcat/KM in Streptomyces lividans: 9.7 mM-1 s-1 for L-malate (pH 6.5, 40°C) [Su 2014]; 10.88 mM-1 s-1 for L-malate (pH 8, 40°C) [Su 2014]; 17.8 mM-1 s-1 for L-malate (pH 7.3, 40°C) [Su 2014]
Molecular weight in Streptomyces lividans: 49000 Da (SDS-PAGE) [Su 2014]
pH optimum in Streptomyces lividans: 8 [Su 2014]
Temperature optimum in Streptomyces lividans: 45 °C [Su 2014]
Thermal stability in Streptomyces lividans: 40 °C (over 85% of activity after 48 h incubation at 40°C) [Su 2014]
Cloning in Streptomyces lividans: expressed in Escherichia coli [Su 2014]
Substrates and products in Pyrococcus furiosus: (S)-malate <=> fumarate + H2O [van Vugt-Lussenburg 2009]; D-tartrate -> ? [van Vugt-Lussenburg 2009]; fumarate + H2O <=> (S)-malate [van Vugt-Lussenburg 2009]
Cofactors in Pyrococcus furiosus: [4Fe-4S]-center ([4Fe-4S]-cluster containing heterodimeric enzyme) [van Vugt-Lussenburg 2009]
Metals and ions in Pyrococcus furiosus: Iron ([4Fe-4S]-cluster containing heterodimeric enzyme) [van Vugt-Lussenburg 2009]
KM in Pyrococcus furiosus: 0.34 mM for fumarate (pH 8, 75°C) [van Vugt-Lussenburg 2009]; 0.41 mM for (S)-malate (pH 8, 75°C) [van Vugt-Lussenburg 2009]; 0.51 mM for D-Tartrate (pH 8, 75°C) [van Vugt-Lussenburg 2009]
kcat/KM in Pyrococcus furiosus: 930 mM-1 s-1 for D-Tartrate (pH 8, 75°C) [van Vugt-Lussenburg 2009]; 3200 mM-1 s-1 for fumarate (pH 8, 75°C) [van Vugt-Lussenburg 2009]; 3700 mM-1 s-1 for (S)-malate (pH 8, 75°C) [van Vugt-Lussenburg 2009]
Function in Pyrococcus furiosus: metabolism (the enzyme probably plays a role in amino acid synthesis when the organism grows on carbohydrates) [van Vugt-Lussenburg 2009]
Subunits in Pyrococcus furiosus: heterodimer [van Vugt-Lussenburg 2009]
pH optimum in Pyrococcus furiosus: 8 (assay at) [van Vugt-Lussenburg 2009]
Temperature optimum in Pyrococcus furiosus: 75 °C (assay at) [van Vugt-Lussenburg 2009]
Cloning in Pyrococcus furiosus: overexpression in Escherichia coli [van Vugt-Lussenburg 2009]
Substrates and products in Helianthus annuus: L-malate -> fumarate + H2O [Eprintsev 2018]
Metals and ions in Helianthus annuus: Mg2+ (10fold activation of isoform Fum2) [Eprintsev 2018]; Mg2+ (about 20fold activation of isoform Fum1) [Eprintsev 2018]; Mn2+ (15fold activation of isoform Fum2) [Eprintsev 2018]; not activating: Ca2+, K+ [Eprintsev 2018]; not activating: Ca2+, K+, Mn2+ [Eprintsev 2018]
KM in Helianthus annuus: 0.0025 mM for L-malate (isoform Fum2, pH 7.5, temperature not specified in the publication) [Eprintsev 2018]; 0.0125 mM for L-malate (isoform Fum1, pH 7.5, temperature not specified in the publication) [Eprintsev 2018]
Specific activity in Helianthus annuus: 5.43 µmol/min/mg (isoform Fum2, pH 7.5, temperature not specified in the publication) [Eprintsev 2018]; 5.97 µmol/min/mg (isoform Fum1, pH 7.5, temperature not specified in the publication) [Eprintsev 2018]
Localisation in Helianthus annuus: cytosol (about 25% of total activity) [Eprintsev 2018]; mitochondrion (about 75% of total activity) [Eprintsev 2018]
Source tissue in Helianthus annuus: cotyledon [Eprintsev 2018]; seed (expression of the mitochondrial (Fum1) and cytosolic (Fum2) isoforms increases during germination of sunflower seeds with the peak of the Fum1 gene on the second day and of the Fum2 gene on the third day) [Eprintsev 2018]
pH optimum in Helianthus annuus: 7.5 [Eprintsev 2018]; 8 [Eprintsev 2018]
Substrates and products in Euglena gracilis: (S)-malate <=> fumarate + H2O [Shibata 1985]; fumarate + H2O <=> L-malate [Shibata 1985]
Activators (+) in Euglena gracilis: phosphate (at 0.1 mM malate and 5 mM phosphate: 14% increase in activity. At 0.1 mM malate and 50 mM phosphate: 60% inhibition. At 1 mM malate and 10 mM phosphate: 80% stimulation) [Shibata 1985]
Inhibitors (-) in Euglena gracilis: ATP (0.35 mM, 50% inhibition) [Shibata 1985]; phosphate (at 0.1 mM malate and 5 mM: 14% increase in activity. At 0.1 mM malate and 50 mM phosphate: 60% inhibition. At 1 mM malate and 10 mM phosphate: 80% stimulation) [Shibata 1985]
Ki in Euglena gracilis: 0.35 mM for ATP [Shibata 1985]
KM in Euglena gracilis: 0.031 mM for fumarate [Shibata 1985]; 1.4 mM for (S)-malate [Shibata 1985]
Specific activity in Euglena gracilis: 1047 µmol/min/mg [Shibata 1985]
Subunits in Euglena gracilis: dimer (2 * 60000, SDS-PAGE) [Shibata 1985]
Molecular weight in Euglena gracilis: 60000 Da (2 * 60000, SDS-PAGE) [Shibata 1985]; 120000 Da (gel filtration) [Shibata 1985]
pH optimum in Euglena gracilis: 8.4 [Shibata 1985]
Thermal stability in Euglena gracilis: 4 °C (half-life: 4.6 h, at 0.0438 mg of protein per ml) [Shibata 1985]; 20 °C (half-life: 1.6 h, at 0.0438 mg of protein per ml) [Shibata 1985]
Substrates and products in Bacteria: (S)-malate <=> fumarate + H2O [Van Kuijk 1996]; fumarate + H2O -> L-malate [Van Kuijk 1996]
KM in Bacteria: 0.25 mM for fumarate [Van Kuijk 1996]; 2.38 mM for L-malate [Van Kuijk 1996]
kcat in Bacteria: 540 s-1 for (S)-malate [Van Kuijk 1996]; 690 s-1 for fumarate [Van Kuijk 1996]
Specific activity in Bacteria: 971 µmol/min/mg [Van Kuijk 1996]
Subunits in Bacteria: dimer (2 * 60000, SDS-PAGE) [Van Kuijk 1996]
Molecular weight in Bacteria: 60000 Da (2 * 60000, SDS-PAGE) [Van Kuijk 1996]; 114000 Da (gel filtration) [Van Kuijk 1996]
pH optimum in Bacteria: 8.5 [Van Kuijk 1996]
pH range in Bacteria: 5.5-11.5 (no activity below pH 5.5 and above pH 11.5) [Van Kuijk 1996]
Temperature optimum in Bacteria: 53-55 °C [Van Kuijk 1996]
Stability in Bacteria: exposure to air at room temperature causes 50% loss of activity, reactivation with FeSO4 and 2-mercaptoethanol [Van Kuijk 1996]
Storage in Bacteria: 4°C, under N2, stable for at least 1 month [Van Kuijk 1996]
Substrates and products in Pelotomaculum thermopropionicum: (S)-malate <=> fumarate + H2O [Shimoyama 2007]
Metals and ions in Pelotomaculum thermopropionicum: Fe (enzyme contains an oxygen-sensitive [4Fe-4S] cluster) [Shimoyama 2007]
KM in Pelotomaculum thermopropionicum: 0.43 mM for fumarate (pH 7.0, 55°C) [Shimoyama 2007]; 0.59 mM for (S)-malate (pH 7.0, 55°C) [Shimoyama 2007]
kcat in Pelotomaculum thermopropionicum: 25.2 s-1 for (S)-malate (pH 7.0, 55°C) [Shimoyama 2007]; 219 s-1 for fumarate (pH 7.0, 55°C) [Shimoyama 2007]
Specific activity in Pelotomaculum thermopropionicum: 45 µmol/min/mg (at 55°C) [Shimoyama 2007]
Subunits in Pelotomaculum thermopropionicum: dimer [Shimoyama 2007]
Molecular weight in Pelotomaculum thermopropionicum: 64200 Da (gel filtration) [Shimoyama 2007]
pH optimum in Pelotomaculum thermopropionicum: 7 [Shimoyama 2007]
Temperature optimum in Pelotomaculum thermopropionicum: 70 °C [Shimoyama 2007]
Cloning in Pelotomaculum thermopropionicum: expression in Escherichia coli BL21 [Shimoyama 2007]
Substrates and products in Zea mays: S-malate -> fumarate + H2O [Eprintsev 2014]
Metals and ions in Zea mays: Mg2+ (cytosolic form gets strongly activated, mitochondrial form only moderately activated) [Eprintsev 2014]; Mn2+ (cytosolic form gets strongly activated, mitochondrial form only less effectively activated) [Eprintsev 2014]
KM in Zea mays: 0.005 mM for S-malate (pH 6.5 cytosolic form, Vmax: 4.5 micromol/min/mg, temperature not specified in the publication) [Eprintsev 2014]; 0.05 mM for S-malate (pH 7 mitochondrial, Vmax: 0.3 micromol/min/mg, temperature not specified in the publication) [Eprintsev 2014]
Localisation in Zea mays: cytosol [Eprintsev 2014]; mitochondrion [Eprintsev 2014]
Source tissue in Zea mays: leaf (localisation is only mitochondrial) [Eprintsev 2014]; scutellum (highest fumarase activity detected) [Eprintsev 2014]
pH optimum in Zea mays: 6.5 (cytosolic form) [Eprintsev 2014]; 7 (mitochondrial form) [Eprintsev 2014]
Purification in Zea mays: using fractionation by (NH4)2SO4, gel filtration of Sephadex G-25 and ion exchange chromatography of DEAE cellulose [Eprintsev 2014]
Substrates and products in Ascaris suum: (S)-malate <=> fumarate + H2O [Kulkarni 2004]; fumarate + H2O -> L-malate [Kulkarni 2004]
Inhibitors (-) in Ascaris suum: mesotartaric acid (competitive) [Kulkarni 2004]
Ki in Ascaris suum: 0.077 mM for mesotartaric acid (pH 7.3, 30°C) [Kulkarni 2004]
KM in Ascaris suum: 1.22 mM for (S)-malate (pH 7.3, 30°C, recombinant enzyme) [Kulkarni 2004]; 1.43 mM for (S)-malate (pH 7.3, 30°C, worm enzyme) [Kulkarni 2004]
Specific activity in Ascaris suum: 388 µmol/min/mg [Kulkarni 2004]
Subunits in Ascaris suum: x * 51000, SDS-PAGE [Kulkarni 2004]; x * 50502, calculation from nucleotide sequence [Kulkarni 2004]
Molecular weight in Ascaris suum: 50502 Da (x * 50502, calculation from nucleotide sequence) [Kulkarni 2004]; 51000 Da (x * 51000, SDS-PAGE) [Kulkarni 2004]
Cloning in Ascaris suum: expression in Escherichia coli BL21 [Kulkarni 2004]
Variants in Streptomyces coelicolor: A347S (mutation results in an increase in optimum temperature of 10°C and a fourfold enhancement in specific activity) [Lin 2007]; G163R (mutation results in an increase in optimum temperature of 5°C) [Lin 2007]; G163R/G170E (mutant is more thermostable than wild-type scFUMC. Mutation results in an increase in optimum temperature of 5°C) [Lin 2007]; G163R/G170E/A347S (mutant is more thermostable than wild-type scFUMC. Mutation results in an increase in optimum temperature of 5°C) [Lin 2007]; G170E (mutation results in an increase in optimum temperature of 5°C) [Lin 2007]; G170E/A347S (mutation results in an increase in optimum temperature of 5°C) [Lin 2007]
Temperature optimum in Streptomyces coelicolor: 30 °C [Lin 2007]
Thermal stability in Streptomyces coelicolor: 50 °C (rapid denaturation at) [Lin 2007]
Cloning in Streptomyces coelicolor: expression in Escherichia coli BL21 [Lin 2007]
Natural substrates and products in Helicobacter pylori: (S)-malate <=> fumarate + H2O [Chen 2012]
Inhibitors (-) in Helicobacter pylori: Bi3+ [Chen 2012]
Subunits in Helicobacter pylori: x * 50900, about, sequence calculation, x * 43000-45000, recombinant enzyme, SDS-PAGE [Chen 2012]
Molecular weight in Helicobacter pylori: 50900 Da (x * 50900, about, sequence calculation, x * 43000-45000, recombinant enzyme, SDS-PAGE) [Chen 2012]; 440000 Da (oligomer 1, gel filtration) [Chen 2012]; 600000 Da (oligomer 2, gel filtration) [Chen 2012]
pH optimum in Helicobacter pylori: 7.6 (assay at) [Chen 2012]
Temperature optimum in Helicobacter pylori: 25 °C (assay at) [Chen 2012]
pI in Helicobacter pylori: 6.79 (sequence calculation) [Chen 2012]
Cloning in Helicobacter pylori: gene HP1325, DNA and amino acid sequence determination and analysis, expression in Escherichia coli strain BL21(DE3) [Chen 2012]
Natural substrates and products in Campylobacter jejuni: fumarate + H2O -> L-malate (constitutive enzyme) [Smith 1999]
Substrates and products in Campylobacter jejuni: (S)-malate <=> fumarate + H2O [Smith 1999]; fumarate + H2O -> L-malate [Smith 1999]
Activators (+) in Campylobacter jejuni: Cl- (activity increases up to 50 mM and remains constant at higher concentrations) [Smith 1999]
Inhibitors (-) in Campylobacter jejuni: potassium thiocyanate (IC50: 140 mM) [Smith 1999]
IC50 in Campylobacter jejuni: 140 mM for potassium thiocyanate (IC50: 140 mM) [Smith 1999]
KM in Campylobacter jejuni: 8.8 mM for fumarate (pH 7.4, 37°C) [Smith 1999]; 32 mM for (S)-malate (pH 7.4, 37°C) [Smith 1999]
pH optimum in Campylobacter jejuni: 6.7 [Smith 1999]
Expression in Pyrobaculum neutrophilum: down-regulated (at least 15fold downregulated in presence of acetate, 4-hydroxybutyrate, succinate or pyruvate) [Ramos-Vera 2010]
Source tissue in Pyrobaculum neutrophilum: culture condition:4-hydroxybutyrate-grown cell [Ramos-Vera 2010]; culture condition:acetate-grown cell [Ramos-Vera 2010]; culture condition:autotrophically-grown cell [Ramos-Vera 2010]; culture condition:pyruvate-grown cell [Ramos-Vera 2010]; culture condition:succinate-grown cell [Ramos-Vera 2010]
Temperature optimum in Pyrobaculum neutrophilum: 65 °C (assay at) [Ramos-Vera 2010]
Cloning in Pyrobaculum neutrophilum: expression in Escherichia coli [Ramos-Vera 2010]
Substrates and products in Saccharomyces bayanus: fumarate + H2O -> L-malate [Vrsalovic Presecki 2009]
Activators (+) in Saccharomyces bayanus: activity of permeabilized cells in hydration of fumaric acid is significantly higher than that of the non-permeabilized ones [Vrsalovic Presecki 2009]
Inhibitors (-) in Saccharomyces bayanus: during continuous L-malic acid production, enzyme inactivation, which is not complete [Vrsalovic Presecki 2009]
Function in Saccharomyces bayanus: physiological function (fumarase in permeabilized non-growing cells used as biocatalysts for continuous production of L-malic acid) [Vrsalovic Presecki 2009]
Localisation in Saccharomyces bayanus: cytosol [Vrsalovic Presecki 2009]; mitochondrion [Vrsalovic Presecki 2009]
Application in Saccharomyces bayanus: industry (use of purified enzyme in L-malic acid production is uneconomical because whole cells are cheaper. Use of one mg of purified fumarase in continuous production of L-malic acids, corresponds to the use of enzyme in 68 g (wet weight) cells of Saccharomyces bayanus or in 120 g (wet weight) cells of baker's yeast) [Vrsalovic Presecki 2009]
Substrates and products in Mycobacterium tuberculosis: fumarate + H2O -> L-malate [Mechaly 2012]
Inhibitors (-) in Mycobacterium tuberculosis: meso-tartrate [Mechaly 2012]
Variants in Mycobacterium tuberculosis: S318A (mutant shows no activity) [Mechaly 2012]; S318C (mutant shows no activity) [Mechaly 2012]
Crystal structure in Mycobacterium tuberculosis: crystal structures of Mycobacterium tuberculosis Rv1098c in complex with L-malate, fumarate and the competitive inhibitor meso-tartrate is reported [Mechaly 2012]
Substrates and products in Geobacillus stearothermophilus: (S)-malate -> fumarate + H2O [Cook 1976]
Inhibitors (-) in Geobacillus stearothermophilus: no substrate inhibition by high levels of malate [Cook 1976]
Molecular weight in Geobacillus stearothermophilus: 180000 Da (gel filtration) [Cook 1976]
pH optimum in Geobacillus stearothermophilus: 8 [Cook 1976]
pH range in Geobacillus stearothermophilus: 7-10 (pH 7: about 60% of maximal activity, pH 10: about 30% of maximal activity) [Cook 1976]
Temperature optimum in Geobacillus stearothermophilus: 81 °C [Cook 1976]
Substrates and products in Solanum tuberosum: (S)-malate <=> fumarate + H2O [Nast 1996]; fumarate + H2O <=> L-malate [Nast 1996]
Localisation in Solanum tuberosum: mitochondrion [Nast 1996]
Source tissue in Solanum tuberosum: flower [Nast 1996]; leaf (immature) [Nast 1996]
Cloning in Solanum tuberosum: expression in Escherichia coli mutant EJ1535 [Nast 1996]
Temperature optimum in Streptomyces thermovulgaris: 50 °C [Lin 2007]
Thermal stability in Streptomyces thermovulgaris: 40 °C (24 h, stable) [Lin 2007]
Cloning in Streptomyces thermovulgaris: expression in Escherichia coli BL21 [Lin 2007]
Application in Streptomyces thermovulgaris: synthesis (stFUMC is a highly efficient, thermostable fumarase C with industrial potential) [Lin 2007]
Substrates and products in Saccharomyces sp.: fumarate + H2O -> L-malate [Vrsalovic Presecki 2009]
Activators (+) in Saccharomyces sp.: activity of permeabilized cells in hydration of fumaric acid is significantly higher than that of the non-permeabilized ones [Vrsalovic Presecki 2009]
Inhibitors (-) in Saccharomyces sp.: during continuous L-malic acid production, enzyme inactivation, which is not complete [Vrsalovic Presecki 2009]
Function in Saccharomyces sp.: physiological function (fumarase in permeabilized non-growing cells used as biocatalysts for continuous production of L-malic acid) [Vrsalovic Presecki 2009]
Application in Saccharomyces sp.: industry (use of purified enzyme in L-malic acid production is uneconomical because whole cells are cheaper. Use of one mg of purified fumarase in continuous production of L-malic acids, corresponds to the use of enzyme in 68 g (wet weight) cells of Saccharomyces bayanus or in 120 g (wet weight) cells of baker's yeast) [Vrsalovic Presecki 2009]
Substrates and products in Thermus sp.: (S)-malate -> fumarate + H2O [Cook 1976]
Molecular weight in Thermus sp.: 180000 Da (gel filtration) [Cook 1976]
pH optimum in Thermus sp.: 8 [Cook 1976]
pH range in Thermus sp.: 7-10 (pH 7: about 60% of maximal activity, pH 10: about 30% of maximal activity) [Cook 1976]
Temperature optimum in Thermus sp.: 83 °C [Cook 1976]
Substrates and products in Solanum lycopersicum: fumarate + H2O -> L-malate [van der Merwe 2009]
Localisation in Solanum lycopersicum: mitochondrion [van der Merwe 2009]
Source tissue in Solanum lycopersicum: root [van der Merwe 2009]; shoot [van der Merwe 2009]
Substrates and products in Paraburkholderia xenovorans DSMZ 17367 / LB400: (S)-malate <=> fumarate + H2O [Kronen 2015a]; fumarate + H2O <=> L-malate [Kronen 2015a]; L-malate <=> fumarate + H2O [Kronen 2015a]; no activity with either mesaconate or (S)-citramalate [Kronen 2015a]; no substrate: mesaconate [Kronen 2015a]
Substrates and products in Escherichia coli K-12 W3110 / K-12: (2S,3S)-tartrate -> oxaloacetate + H2O [Kronen 2015b]; (S)-citramalate <=> mesaconate + H2O [Kronen 2015b]; (S)-malate <=> fumarate + H2O [Kronen 2015b]; fumarate + H2O <=> (S)-malate (heterologously produced FumD is a promiscuous mesaconase/fumarase with a 2- to 3-fold preference for mesaconate over fumarate) [Kronen 2015b]; mesaconate + H2O <=> (S)-citramalate (heterologously produced FumD is a promiscuous mesaconase/fumarase with a 2- to 3-fold preference for mesaconate over fumarate) [Kronen 2015b]

Enzyme: EC 4.2.1.2: fumarate hydratase.
Protein in Plasmodium falciparum: studied in [Jayaraman 2018]
Names used in Plasmodium falciparum: fumarase [Jayaraman 2018]
Protein in Escherichia coli K-12: fumB (P14407) [Kronen 2015b]
Names used in Escherichia coli K-12: FumD [Kronen 2015b]; mesaconase/fumarase [Kronen 2015b]
Protein in uncultured marine microorganism: gene fumF [Jiang 2010]
Names used in uncultured marine microorganism: class II fumarase [Jiang 2010]; fumarase [Jiang 2010]; FumF [Jiang 2010]
Protein in Streptomyces lividans: studied in [Su 2014]
Names used in Streptomyces lividans: fumarase C [Su 2014]; slFumC [Su 2014]
Protein in Pyrococcus furiosus: PF1755 (Q8U062), PF1754 (Q8U063) (Q8U062: alpha-subunit, Q8U063: beta-subunit) [van Vugt-Lussenburg 2009]
Names used in Pyrococcus furiosus: PF1754 (gene name, PF1755 and PF1754 were shown to form a [4Fe-4S]-clustercontaining heterodimeric enzyme, able to catalyse the reversible hydratation of fumarate) [van Vugt-Lussenburg 2009]; PF1755 (gene name, PF1755 and PF1754 were shown to form a [4Fe-4S]-clustercontaining heterodimeric enzyme, able to catalyse the reversible hydratation of fumarate) [van Vugt-Lussenburg 2009]
Protein in Helianthus annuus: A0A251UH44, A0A251UZF1 (A0A251UH44: isoform Fum1; A0A251UZF1: isoform Fum2) [Eprintsev 2018]
Names used in Helianthus annuus: FUM1 [Eprintsev 2018]; FUM2 [Eprintsev 2018]
Protein in Euglena gracilis: var. bacillaris [Shibata 1985]
Protein in Bacteria: synthrophic propionate-oxidizing bacterium strain MPOB [Van Kuijk 1996]
Protein in Pelotomaculum thermopropionicum: studied in [Shimoyama 2007]
Names used in Pelotomaculum thermopropionicum: MmcBC [Shimoyama 2007]
Protein in Zea mays: studied in [Eprintsev 2014]
Names used in Zea mays: fumarase [Eprintsev 2014]
Protein in Ascaris suum: Q7Z1D9 [Kulkarni 2004]
Protein in Streptomyces coelicolor: studied in [Lin 2007]
Names used in Streptomyces coelicolor: fumarase C [Lin 2007]; scFUMC [Lin 2007]
Protein in Helicobacter pylori: gene HP1325 [Chen 2012]
Names used in Helicobacter pylori: fumarase [Chen 2012]
Protein in Campylobacter jejuni: studied in [Smith 1999]
Names used in Campylobacter jejuni: Fum [Smith 1999]
Protein in Pyrobaculum neutrophilum: Tneu_1334 (B1Y931), Tneu_1335 (B1Y932) (B1Y931: beta subunit, B1Y932: alpha subunit) [Ramos-Vera 2010]
Names used in Pyrobaculum neutrophilum: Tneu_1334 (locus name) [Ramos-Vera 2010]; Tneu_1335 (locus name) [Ramos-Vera 2010]
Protein in Saccharomyces bayanus: studied in [Vrsalovic Presecki 2009]
Names used in Saccharomyces bayanus: fumarase [Vrsalovic Presecki 2009]
Protein in Mycobacterium tuberculosis: fumC (P9WN93) [Mechaly 2012]
Names used in Mycobacterium tuberculosis: class II fumarase [Mechaly 2012]; rv1098c [Mechaly 2012]
Protein in Geobacillus stearothermophilus: NU-10 [Cook 1976]
Protein in Solanum tuberosum: studied in [Nast 1996]
Protein in Streptomyces thermovulgaris: fumC (A5Y6J1) [Lin 2007]
Names used in Streptomyces thermovulgaris: fumarase C [Lin 2007]; stFUMC [Lin 2007]
Protein in Saccharomyces sp.: studied in [Vrsalovic Presecki 2009]
Names used in Saccharomyces sp.: fumarase [Vrsalovic Presecki 2009]
Protein in Thermus sp.: X-1 [Cook 1976]
Protein in Solanum lycopersicum: studied in [van der Merwe 2009]
Names used in Solanum lycopersicum: fumarase [van der Merwe 2009]
Protein in Paraburkholderia xenovorans DSMZ 17367 / LB400: fumC (Q13VI0), Bxe_A3136 (Q141Z6) [Kronen 2015a]
Protein in Escherichia coli K-12 W3110 / K-12: fumB (P14407) [Kronen 2015b]

References:
[Shibata 1985] Shibata, H.; Gardiner, W.E.; Schwartzbach, S.D. Purification, characterization, and immunological properties of fumarase from Euglena gracilis var. bacillaris (1985), J. Bacteriol., 164, 762-768.
[Cook 1976] Cook, W.R.; Ramaley, R.F. Purification and catalytic properties of "thermostable" fumarase from Bacillus stearothermophilus NU-10 and Thermus X-1 (1976), Experientia, 26, 207-222.
[Van Kuijk 1996] Van Kuijk, B.L.M.; van Loo, N.D.; Arendsen, A.F.; Hagen, W.R.; Stams, A.J.M. Purification and characterization of fumarase from the syntrophic propionate-oxidizing bacterium strain MPOB (1996), Arch. Microbiol., 165, 126-131.
[Nast 1996] Nast, G.; Muller-R๖ber, B. Molecular characterization of potato fumarate hydratase and functional expression in Escherichia coli (1996), Plant Physiol., 112, 1219-1227.
[Smith 1999] Smith, M.A.; Mendz, G.L.; Jorgensen, M.A.; Hazell, S.L. Fumarate metabolism and the microaerophily of Campylobacter species (1999), Int. J. Biochem. Cell Biol., 31, 961-975.
[Kulkarni 2004] Kulkarni, G.; Sabnis, N.A.; Harris, B.G. Cloning, expression, and purification of fumarase from the parasitic nematode Ascaris suum (2004), Protein Expr. Purif., 33, 209-213.
[Lin 2007] Lin, W.; Chan, M.; Goh, L.L.; Sim, T.S. Molecular basis for thermal properties of Streptomyces thermovulgaris fumarase C hinge at hydrophilic amino acids R163, E170 and S347 (2007), Appl. Microbiol. Biotechnol., 75, 329-335.
[Shimoyama 2007] Shimoyama, T.; Rajashekhara, E.; Ohmori, D.; Kosaka, T.; Watanabe, K. MmcBC in Pelotomaculum thermopropionicum represents a novel group of prokaryotic fumarases (2007), FEMS Microbiol. Lett., 270, 207-213.
[van der Merwe 2009] van der Merwe, M.J.; Osorio, S.; Moritz, T.; Nunes-Nesi, A.; Fernie, A.R. Decreased mitochondrial activities of malate dehydrogenase and fumarase in tomato lead to altered root growth and architecture via diverse mechanisms (2009), Plant Physiol., 149, 653-669.
[Vrsalovic Presecki 2009] Vrsalovic Presecki, A.; Zelic, B.; Vasic-Racki, D. Modelling of continuous L-malic acid production by porcine heart fumarase and fumarase in yeast cells (2009), Chem. Biochem. Eng. Q., 23, 519-525.
[Chen 2012] Chen, Z.; Zhou, Q.; Ge, R. Inhibition of fumarase by bismuth(III): implications for the tricarboxylic acid cycle as a potential target of bismuth drugs in Helicobacter pylori (2012), Biometals, 25, 95-102.
[Jiang 2010] Jiang, C.; Wu, L.L.; Zhao, G.C.; Shen, P.H.; Jin, K.; Hao, Z.Y.; Li, S.X.; Ma, G.F.; Luo, F.F.; Hu, G.Q.; Kang, W.L.; Qin, X.M.; Bi, Y.L.; Tang, X.L.; Wu, B. Identification and characterization of a novel fumarase gene by metagenome expression cloning from marine microorganisms (2010), Microb. Cell Fact., 9, 91.
[Ramos-Vera 2010] Ramos-Vera, W.H.; Labonte, V.; Weiss, M.; Pauly, J.; Fuchs, G. Regulation of autotrophic CO2 fixation in the archaeon Thermoproteus neutrophilus (2010), J. Bacteriol., 192, 5329-5340.
[Mechaly 2012] Mechaly, A.E.; Haouz, A.; Miras, I.; Barilone, N.; Weber, P.; Shepard, W.; Alzari, P.M.; Bellinzoni, M. Conformational changes upon ligand binding in the essential class II fumarase Rv1098c from Mycobacterium tuberculosis (2012), FEBS Lett., 586, 1606-1611.
[Su 2014] Su, R.R.; Wang, A.; Hou, S.T.; Gao, P.; Zhu, G.P.; Wang, W. Identification of a novel fumarase C from Streptomyces lividans TK54 as a good candidate for L-malate production (2014), Mol. Biol. Rep., 41, 497-504.
[Eprintsev 2014] Eprintsev, A.; Fedorin, D.; Starinina, E.; Igamberdiev, A. Expression and properties of the mitochondrial and cytosolic forms of fumarase in germinating maize seeds (2014), Physiol. Plant., 152, 231-240.
[van Vugt-Lussenburg 2009] van Vugt-Lussenburg, B.; van der Weel, L.; Hagen, W.; Hagedoorn, P. Identification of two [4Fe-4S]-cluster-containing hydro-lyases from Pyrococcus furiosus (2009), Microbiology, 155, 3015-3020 .
[Kronen 2015a] Kronen, M.; Sasikaran, J.; Berg, I.A. Mesaconase activity of class I fumarase contributes to mesaconate utilization by Burkholderia xenovorans (2015), Appl. Environ. Microbiol., 81, 5632-5638 .
[Eprintsev 2018] Eprintsev, A.T.; Fedorin, D.N.; Sazonova, O.V.; Igamberdiev, A.U. Expression and properties of the mitochondrial and cytosolic forms of fumarase in sunflower cotyledons (2018), Plant Physiol. Biochem., 129, 305-309 .
[Kronen 2015b] Kronen, M.; Berg, I.A. Mesaconase/Fumarase FumD in Escherichia coli O157 H7 and promiscuity of Escherichia coli class I fumarases FumA and FumB (2015), PLoS ONE, 10, e0145098 .
[Jayaraman 2018] Jayaraman, V.; Suryavanshi, A.; Kalale, P.; Kunala, J.; Balaram, H. Biochemical characterization and essentiality of Plasmodium fumarate hydratase (2018), J. Biol. Chem., 293, 5878-5894.